Guibourtinidol-(4alpha->6)-catechin
KEGG compound C10231

Properties
  Formula: C30H26O10
  Exact mass: 546.1526
  Mol weight: 546.52

Classification
  Lipids > PK  Polyketides > PK12 Flavonoids > PK1203 Proanthocyanidins
  Phytochemical compounds > Flavonoids > Complex flavonoids > Proanthocyanidins

Cross-references
  CAS: 26277-74-7
  PubChem: 12417
  LIPIDMAPS: LMPK12030012
  KNApSAcK: C00009125
  NIKKAJI: J2.772.048J
